Relations of Homo sapiens ARAF in INOH, through Pathway Commons
Pathway Commons derived these pairs by rule from the database's reactions. Any PMIDs belong to those reactions, and may not test the pair. Where INOH names a whole class, such as kinases, every member is listed, tested or not.

ARAF changes the state of AKT1 [PMID 13678960, 15996891, 16303314]; AKT2 [PMID 13678960, 15996891, 16303314]; AKT3 [PMID 13678960, 15996891, 16303314]; MAP2K1 [PMID 7565670, 7565795, 7731720, 7731726, 7929275, 7935411 and 144 more]; MAP2K2 [PMID 7565670, 7565795, 7731720, 7929275, 7935411, 8051079 and 39 more].
ARAF controls phosphorylation of AKT1 [PMID 15996891, 16303314]; AKT2 [PMID 15996891, 16303314]; AKT3 [PMID 15996891, 16303314]; MAP2K1 [PMID 7731726, 8131746, 8621729, 10206983, 10341237, 11042690 and 109 more]; MAP2K2 [PMID 10341237, 11752597, 12461567, 15082862, 15220003, 15541651 and 4 more].
ARAF has its phosphorylation controlled by PPP2R1A [PMID 8637718, 11325826, 11494123, 11756411, 12932319, 14530258 and 20 more]; PPP2R1B [PMID 8637718, 11325826, 11494123, 11756411, 12932319, 14530258 and 20 more]; PPP2R2B [PMID 17097148]; PPP2R2C [PMID 17097148]; PPP2R3A [PMID 17097148]; PPP2R3B [PMID 17097148]; PPP2R5A [PMID 8637718, 11325826, 11494123, 11756411, 12932319, 14530258 and 20 more]; PPP2R5B [PMID 8637718, 11325826, 11494123, 11756411, 12932319, 14530258 and 20 more]; PPP2R5C [PMID 8637718, 11325826, 11494123, 11756411, 12932319, 14530258 and 20 more]; PPP2R5D [PMID 8637718, 11325826, 11494123, 11756411, 12932319, 14530258 and 20 more]; PPP2R5E [PMID 8637718, 11325826, 11494123, 11756411, 12932319, 14530258 and 20 more]; PTPA [PMID 17097148].
ARAF has its state changed by PPP2R1A [PMID 8637718, 11325826, 11494123, 11756411, 12932319, 14530258 and 21 more]; PPP2R1B [PMID 8637718, 11325826, 11494123, 11756411, 12932319, 14530258 and 21 more]; PPP2R2B [PMID 17097148]; PPP2R2C [PMID 17097148]; PPP2R5A [PMID 8637718, 11325826, 11494123, 11756411, 12932319, 14530258 and 21 more]; PPP2R5B [PMID 8637718, 11325826, 11494123, 11756411, 12932319, 14530258 and 21 more]; PPP2R5C [PMID 8637718, 11325826, 11494123, 11756411, 12932319, 14530258 and 21 more]; PPP2R5D [PMID 8637718, 11325826, 11494123, 11756411, 12932319, 14530258 and 21 more]; PPP2R5E [PMID 8637718, 11325826, 11494123, 11756411, 12932319, 14530258 and 21 more].